Automatic matches of the figure's words to Homo sapiens gene names (unchecked): CTSL, NLN, MYB, SERPINA1, TMED7, LINC01194

Caption: A mechanistic model of carotenogenesis in C. zofingiensis. Boxes in red, blue and black indicate up-, down- and non-regulated pathways, respectively. The MEP pathway produces IPP and DMAPP, which are used for the synthesis of lycopene. The synthesized lycopene can enter both lutein synthesis and astaxanthin synthesis. Astaxanthin and TAG, once synthesized, are packed into the lipid droplet for storage. The dashed arrows indicate connections between pathways. The synergistic regulation of astaxanthin, lutein and TAG by TFs is proposed. Solid arrows indicate positive regulation while the T shape designates negative regulation
Paper: Time-resolved carotenoid profiling and transcriptomic analysis reveal mechanism of carotenogenesis for astaxanthin synthesis in the oleaginous green alga Chromochloris zofingiensis. Yu Zhang, et al. Biotechnol Biofuels. 2019;12:287. PMC6913025, F8
Pathway figure: A mechanistic model of carotenogenesis in C
